MNXR103696: RE2533

Reaction: CO2 (MNXM13) + peroxynitrite (MNXM6378) = nitrosoperoxycarbonate(1-) (MNXM64792)
Mass and charge balanced.

The same reaction in each source database:
- BiGG RE2533C (RE2533): Nitrosoperoxycarbonate = CO2 CO2 + Peroxynitrite
- VMH RE2533C: Carbon dioxide + peroxynitrite => nitrosoperoxycarbonate
